Relations of Homo sapiens BET1L in Comparative Toxicogenomics Database, through Pathway Commons
Gene-to-gene relations here were derived automatically, often by joining two papers through a shared chemical. They need not mean that one gene acts on the other.

BET1L is affected by 17beta-estradiol [PMID 20823114]; CGP 52608 [PMID 28238834]; FR900359 [PMID 37730182]; acrylamide [PMID 32763439]; bucladesine [PMID 20823114]; butanal [PMID 26079696]; caffeine [PMID 35688186]; copper(II) sulfate [PMID 19549813]; coumarin [PMID 35688186]; cyclosporin A [PMID 20106945, 27989131]; diazinon [PMID 22964155]; dicrotophos [PMID 28302478]; hexadecanoic acid [PMID 28073184]; ivermectin [PMID 32959892]; medroxyprogesterone acetate [PMID 20823114]; menadione [PMID 20044591]; niclosamide [PMID 36318118]; ozone [PMID 35430440]; sodium arsenite [PMID 22714537]; thapsigargin [PMID 22378314]; tunicamycin [PMID 22378314]; valproic acid [PMID 17963808, 25979313, 29154799].
BET1L is in a complex with RORA.